MNXR167328: reaction in the MetaNetX namespace

Reaction: (5Z,8Z,11Z,14Z)-eicosatetraenoyl-CoA + 1-hexadecanoyl-sn-glycero-3-phospho-L-serine = CoA + 1-hexadecanoyl-2-(5Z,8Z,11Z,14Z-eicosatetraenoyl)-sn-glycero-3-phospho-L-serine
Mass and charge balanced.
Compounds:
- (5Z,8Z,11Z,14Z)-eicosatetraenoyl-CoA (MNXM1104493; chebi:57368), C41H62N7O17P3S, charge -4, SMILES CCCCC/C=C\C/C=C\C/C=C\C/C=C\CCCC(=O)SCCNC(=O)CCNC(=O)[C@H](O)C(C)(C)COP(=O)([O-])OP(=O)([O-])OC[C@H]1O[C@@H](N2C=NC3=C2N=CN=C3N)[C@H](O)[C@@H]1OP(=O)([O-])[O-]
- 1-hexadecanoyl-sn-glycero-3-phospho-L-serine (MNXM78597; chebi:75020), C22H43NO9P, charge -1, SMILES CCCCCCCCCCCCCCCC(=O)OC[C@@H](O)COP(=O)([O-])OC[C@H]([NH3+])C(=O)[O-]
- CoA (MNXM727276; chebi:57287), C21H32N7O16P3S, charge -4, SMILES CC(C)(COP(=O)([O-])OP(=O)([O-])OC[C@H]1O[C@@H](N2C=NC3=C2N=CN=C3N)[C@H](O)[C@@H]1OP(=O)([O-])[O-])[C@@H](O)C(=O)NCCC(=O)NCCS
- 1-hexadecanoyl-2-(5Z,8Z,11Z,14Z-eicosatetraenoyl)-sn-glycero-3-phospho-L-serine (MNXM78621; chebi:75032), C42H73NO10P, charge -1, SMILES CCCCC/C=C\C/C=C\C/C=C\C/C=C\CCCC(=O)O[C@H](COC(=O)CCCCCCCCCCCCCCC)COP(=O)([O-])OC[C@H]([NH3+])C(=O)[O-]

The same reaction in each source database:
- Rhea 37539: 1-hexadecanoyl-sn-glycero-3-phospho-L-serine + (5Z,8Z,11Z,14Z)-eicosatetraenoyl-CoA = 1-hexadecanoyl-2-(5Z,8Z,11Z,14Z-eicosatetraenoyl)-sn-glycero-3-phospho-L-serine + CoA
